Enzyme: interstitial collagenase
EC 3.4.24.7
Class: Hydrolases > Acting on peptide bonds (peptidases) > Metalloendopeptidases
Also called: vertebrate collagenase; matrix metalloproteinase 1

Reaction
* Cleavage of the triple helix of collagen at about three-quarters of the length of the molecule from the N-terminus, at Gly775!Ile in the alpha1(I) chain. Cleaves synthetic substrates and alpha-macroglobulins at bonds where P1' is a hydrophobic residue

Comment
* The enzyme takes its name from substrates of the interstitial collagen group - types I, II and III, all of which are cleaved in the helical domain. However, alpha-macroglobulins are cleaved much more rapidly. The enzyme is widely distributed in vertebrate animals. Type example of peptidase family M10

Orthologs
* matrix metalloproteinase-1 (interstitial collagenase) (MMP1, K01388): human MMP1

History
* EC 3.4.24.7 created 1978

References
* Goldberg GI et al. Human fibroblast collagenase. Complete primary structure and homology to an oncogene transformation-induced rat protein. J Biol Chem 261:6600-5 (1986) PMID:3009463
* Birkedal-Hansen H. Catabolism and turnover of collagens: collagenases. Methods Enzymol 144:140-71 (1987) PMID:3041177
* Fields GB et al. Sequence specificity of human skin fibroblast collagenase. Evidence for the role of collagen structure in determining the collagenase cleavage site. J Biol Chem 262:6221-6 (1987) PMID:3032960
* Sottrup-Jensen L and Birkedal-Hansen H. Human fibroblast collagenase-alpha-macroglobulin interactions. Localization of cleavage sites in the bait regions of five mammalian alpha-macroglobulins. J Biol Chem 264:393-401 (1989) PMID:2462561
